Organism: Homo sapiens

Regulation collected from pathway and interaction resources:
NFKB1 (Nuclear factor NF-kappa-B p105 subunit) induces transcription of [this gene product] [TransmiR; PMID 24571667, 25154996]
EGR1 (Early growth response protein 1) regulates transcription of [this gene product] [TransmiR; PMID 20811575]
ESR1 (Estrogen receptor) induces transcription of [this gene product] [TransmiR; PMID 23542418]

Target: hsa-miR-425-5p
Identifier: MIMAT0003393